Relations of Homo sapiens AMPD1 in Recon X, through Pathway Commons
These relations were computed from reaction records, so a cited paper may support only one of the underlying steps.

AMPD1 catalyses a step that follows the step catalysed by AACS [PMID 1400401, 1429593, 2345176, 7061490, 9857047, 10843999 and 3 more]; ACOT12 [PMID 238571, 1400401, 2345176, 2901103, 10843999, 14086739]; ACSBG2 [PMID 1400401, 1429593, 2345176, 9857047, 10954726, 12975357 and 3 more]; ACSL1 [PMID 1400401, 1429593, 1531127, 2345176, 9857047, 10548543 and 3 more]; ACSL3 [PMID 1400401, 1429593, 1531127, 2345176, 9857047, 10548543 and 7 more]; ACSL4 [PMID 1400401, 1429593, 2345176, 9857047, 11889465, 12525535 and 3 more]; ACSL5 [PMID 1400401, 1429593, 1531127, 2345176, 9857047, 10548543 and 2 more]; ACSS2 [PMID 1400401, 1429593, 2345176, 9857047, 10843999, 12623130]; ADK [PMID 970863, 1400401, 2345176]; ADSL [PMID 1302001, 1400401, 1429593, 2004782, 2345176, 8366112 and 3 more]; AK1 [PMID 1400401, 2345176]; AK5 [PMID 1400401, 2345176, 9434148]; AK7 [PMID 1400401, 2345176]; ALDH1A3 [PMID 1400401, 2345176, 11579996, 11946484]; ALDH3A1 [PMID 1400401, 2345176, 11579996, 11946484]; ALDH3B1 [PMID 1400401, 2345176, 11579996, 11946484]; ALDH3B2 [PMID 1400401, 2345176, 11579996, 11946484]; APRT [PMID 457664, 1400401, 1429593, 2345176, 7056730, 9857047 and 3 more]; ASNS [PMID 1400401, 1429593, 2345176, 2564390, 2886907, 9857047]; BAAT [PMID 1400401, 2345176, 11980911]; BPNT1 [PMID 1400401, 1429593, 2345176, 9857047, 10224133]; ENPP1 [PMID 1315502, 1400401, 1429593, 2345176, 8001561, 9857047]; FAM227B [PMID 448355, 487087, 1400401, 2345176]; FASN [PMID 1400401, 2345176, 9759482, 14598172, 18406340]; GALK1 [PMID 448355, 487087, 1400401, 2345176].
AMPD1 catalyses a step that follows the step catalysed by GMPS [PMID 1400401, 1429593, 2345176, 7706277, 8089153, 9857047 and 1 more]; GPD2 [PMID 1400401, 1924964, 2009071, 2345176, 2884217, 7341659 and 1 more]; HLCS [PMID 1400401, 1429593, 2345176, 7732023, 9630604, 9857047 and 6 more]; LEFTY1 [PMID 438652, 1400401, 2345176, 6173037, 10749848, 10884298 and 1 more]; NADSYN1 [PMID 1400401, 1429593, 2345176, 9857047, 12547821]; NUDT2 [PMID 1400401, 2345176, 7767787, 9479504]; NUDT5 [PMID 1400401, 1429593, 2345176, 9857047, 10567213, 10722730 and 5 more]; OXSM [PMID 1400401, 2345176, 9759482, 14598172, 18406340]; PDE10A [PMID 1400401, 1429593, 2345176, 8562305, 8884271, 9102399 and 26 more]; PDE11A [PMID 1400401, 1429593, 2345176, 8562305, 8884271, 9102399 and 26 more]; PDE1B [PMID 1400401, 1429593, 2345176, 8562305, 8884271, 9102399 and 26 more]; PDE1C [PMID 1400401, 1429593, 2345176, 8562305, 8884271, 9102399 and 26 more]; PDE3A [PMID 1400401, 1429593, 2345176, 8562305, 8884271, 9102399 and 26 more]; PDE4A [PMID 1400401, 1429593, 2345176, 8562305, 8884271, 9102399 and 26 more]; PDE4B [PMID 1400401, 1429593, 2345176, 8562305, 8884271, 9102399 and 26 more]; PDE4D [PMID 1400401, 1429593, 2345176, 8562305, 8884271, 9102399 and 26 more]; PDE7B [PMID 1400401, 1429593, 2345176, 8562305, 8884271, 9102399 and 26 more]; PDE8B [PMID 1400401, 1429593, 2345176, 8562305, 8884271, 9102399 and 26 more]; PPCS [PMID 1400401, 1429593, 2345176, 9857047, 11923312, 12906824]; PRPS1 [PMID 1400401, 1429593, 2345176, 4328836, 8253776, 9857047]; PRPS2 [PMID 1400401, 1429593, 2345176, 4328836, 8253776, 9857047]; PYCR1 [PMID 438652, 1400401, 2345176, 6173037, 10749848, 10884298 and 1 more]; PYCR2 [PMID 438652, 1400401, 2345176, 6173037, 10749848, 10884298 and 1 more]; PYCR3 [PMID 438652, 1400401, 2345176, 6173037, 10749848, 10884298 and 1 more]; SEPHS1 [PMID 1400401, 2345176, 6461656, 8811175].
AMPD1 catalyses a step that follows the step catalysed by SLC27A2 [PMID 1400401, 1429593, 2345176, 9857047, 10198260, 10479480 and 9 more]; SLC27A3 [PMID 1400401, 2345176, 16357361, 16868315, 17495600, 17901542]; SLC27A4 [PMID 9, 2009, 1400401, 2345176, 10518211, 12856180 and 6 more]; SLC27A5 [PMID 1400401, 1429593, 2345176, 9857047, 10479480, 10749848 and 5 more]; SLC27A6 [PMID 1400401, 2345176, 16357361, 16868315, 17495600, 17901542].
AMPD1 catalyses a step that precedes the step catalysed by ADSS2 [PMID 1400401, 1429593, 1592113, 2004783, 2345176, 9857047 and 1 more]; AKR1A1 [PMID 1400401, 2345176, 12009299, 12669231]; AKR1B1 [PMID 1400401, 2345176, 12009299, 12669231]; ATIC [PMID 1400401, 2345176, 9378707, 11948179, 14966129]; CTPS1 [PMID 1400401, 2345176]; DCTD [PMID 1400401, 2345176, 7642519, 7685356]; GLUL [PMID 1400401, 1429593, 2345176, 8551033, 9359847, 9857047 and 2 more]; HIBCH [PMID 1400401, 2345176, 3888072]; IMPDH1 [PMID 1400401, 1429593, 2345176, 2902093, 7763314, 7903306 and 2 more]; IMPDH2 [PMID 1400401, 1429593, 2345176, 7763314, 7903306, 9857047 and 1 more]; LGSN [PMID 1400401, 2345176]; NT5C2 [PMID 1383219, 1400401, 1429593, 2159925, 2345176, 2549385 and 7 more]; PNPO [PMID 1400401, 2345176, 6380540]; RHBG [PMID 1400401, 1417776, 2345176, 8595899, 10444453, 11024028 and 3 more]; SLC12A1 [PMID 1400401, 2345176, 7629105, 8640224, 10617769, 12657561 and 1 more]; SLC12A4 [PMID 1400401, 2345176, 8663127, 10187864, 10347194, 10600773 and 2 more]; SLC12A6 [PMID 1400401, 2345176, 8663127, 10187864, 10347194, 10600773 and 2 more]; SLC12A7 [PMID 1400401, 2345176, 8663127, 10187864, 10347194, 10600773 and 2 more]; SLC24A2 [PMID 1400401, 2345176, 9478004, 10484410, 10662833, 11294880 and 2 more]; SLC9A1 [PMID 1400401, 2345176, 2536298, 2581505, 7631746, 8199403 and 3 more]; SLC9A2 [PMID 1400401, 2345176, 2536298, 2581505, 7631746, 8199403 and 3 more]; SLC9A3 [PMID 1400401, 2345176, 2536298, 2581505, 7631746, 8199403 and 3 more].
AMPD1 controls consumption of adenosine 5'-monophosphate [PMID 1400401, 2345176].
AMPD1 controls production of IMP(2-) [PMID 1400401, 1429593, 2345176, 9857047]; ammonium [PMID 1400401, 1429593, 2345176, 9857047].